Organism: Escherichia coli K-12 MG1655
Location: Cell inner membrane; Multi-pass membrane protein
General function: Involved in sodium:dicarboxylate symporter activity
Specific function: Involved in the import of serine and threonine into the cell, with the concomitant import of sodium (symport system)

Metabolites
D-Serine; L-Serine; L-Threonine; Sodium

Gene Ontology
Component: cell part; membrane
Function: carboxylic acid transmembrane transporter activity; dicarboxylic acid transmembrane transporter activity; organic acid transmembrane transporter activity; sodium:dicarboxylate symporter activity; substrate-specific transmembrane transporter activity; transmembrane transporter activity; transporter activity
Process: carboxylic acid transport; dicarboxylic acid transport; establishment of localization; organic acid transport; transport

References
PMID 9278503, PMID 15919996, PMID 16738553, PMID 12097162, PMID 9852024

Protein: Serine/threonine transporter sstT (sstT, b3089, UniProt P0AGE4); also called Na(+)/serine-threonine symporter